Organisms with evidence: Escherichia coli str. K-12 substr. MG1655, Bacillus subtilis, Triticum aestivum, Homo sapiens
Source: MetaCyc

Reaction steps:
1. a CDP-diacylglycerol + L-serine => CMP + a 3-sn-phosphatidyl-L-serine + H+ (EC 2.7.8.8)
   enzyme: phosphatidylserine synthase [Escherichia coli], encoded by pssA (b2585); activated by Triton X-100, phosphatidylglycerolphosphate (1-palmitoyl, 2-oleoyl), a cardiolipin; located in cytosol, inner membrane (sensu Gram-negative Bacteria)
   enzyme: CDP-diacylglycerol:L-serine O-phophatidyltransferase, gene not recorded (protein phosphatidylserine synthase)
   enzyme: phosphatidylserine synthase [Bacillus subtilis], encoded by pssA (BSU02270); activated by Mn2+ (allosteric); located in plasma membrane (sensu Gram-positive Bacteria)
   enzyme: CDP-diacylglycerol:L-serine O-phophatidyltransferase [Triticum aestivum], encoded by PSS1
2. a 3-sn-phosphatidyl-L-serine + H+ => an L-1-phosphatidylethanolamine + CO2 (EC 4.1.1.65)
   enzyme: phosphatidylserine decarboxylase, encoded by PSD2, PSD3, PSD1
   enzyme: phosphatidylserine decarboxylase, gene not recorded (protein phosphatidylserine decarboxylase, β subunit + phosphatidylserine decarboxylase, α subunit); cofactors: a pyruvoyl cofactor; inhibited by cyanoborohydride, hydroxylamine, hydrazine, borohydride
   enzyme: phosphatidylserine decarboxylase [Homo sapiens], encoded by PISD
   enzyme: phosphatidylserine decarboxylase [Escherichia coli], encoded by psd

Genes (7): pssA, PSS1, PISD, PSD2, PSD3, PSD1, psd

The pathway described above is: phosphatidylserine and phosphatidylethanolamine biosynthesis I

Identifier: PWY-5669
Pathway class: Phosphatidylethanolamine Biosynthesis; Phosphatidylserine Biosynthesis
Part of: superpathway of phospholipid biosynthesis II (plants); superpathway of phospholipid biosynthesis I (bacteria); cardiolipin and phosphatidylethanolamine biosynthesis (Xanthomonas); superpathway of cardiolipin biosynthesis (bacteria)
Linked pathways: glycerone phosphate -> glycolysis I (from glucose 6-phosphate); a CDP-diacylglycerol -> CDP-diacylglycerol biosynthesis I
Expected taxonomic range: Viridiplantae; Fungi; Bacteria
